Organism: Polaromonas naphthalenivorans (strain CJ2)

Sub-pathway: UDP from UMP (UMPK route)
Step 1 of 1: Uridylate kinase, gene pyrH (Pnap_1760), UniProt A1VN42, EC 2.7.4.22
  UMP + ATP = UDP + ADP [RHEA:24400]
  Regulation: Inhibited by UTP.
  Location: Cytoplasm
  Function: Catalyzes the reversible phosphorylation of UMP to UDP.
  Evidence for the pathway: by sequence model

Sub-pathway: CTP from UDP
Step 2 of 2: CTP synthase, gene pyrG (Pnap_1185), UniProt A1VLH3, EC 6.3.4.2
  UTP + L-glutamine + ATP + H2O = CTP + L-glutamate + ADP + phosphate + 2 H(+) [RHEA:26426]
  L-glutamine + H2O = L-glutamate + NH4(+) [RHEA:15889]
  UTP + NH4(+) + ATP = CTP + ADP + phosphate + 2 H(+) [RHEA:16597]
  Regulation: Allosterically activated by GTP, when glutamine is the substrate; GTP has no effect on the reaction when ammonia is the substrate. The allosteric effector GTP functions by stabilizing the protein conformation that binds the tetrahedral intermediate(s) formed during glutamine hydrolysis. Inhibited by the product CTP, via allosteric rather than competitive inhibition.
  Evidence for the pathway: by sequence model

Pathway: CTP biosynthesis via de novo pathway (pyrimidine metabolism) in Polaromonas naphthalenivorans (strain CJ2).
